MNXR122448: reaction in the MetaNetX namespace

Reaction: 2 cornusiin E + 2 H2O = 8 H(+) + 4 tellimagrandin II + O2
Mass and charge balanced.
Compounds:
- cornusiin E (MNXM16844; metacycM:CPD-8950), C82H58O52, charge 0, SMILES O=C(O[C@@H]1O[C@@H]2COC(=O)C3=CC(O)=C(O)C(O)=C3C3=C(C=C(OC4=C(O)C(O)=C(O)C=C4C(=O)O[C@H]4[C@H](OC(=O)C5=CC(O)=C(O)C(O)=C5)O[C@@H]5COC(=O)C6=CC(O)=C(O)C(O)=C6C6=C(C=C(O)C(O)=C6O)C(=O)O[C@H]5[C@@H]4OC(=O)C4=CC(O)=C(O)C(O)=C4)C(O)=C3O)C(=O)O[C@H]2[C@H](OC(=O)C2=CC(O)=C(O)C(O)=C2)[C@H]1OC(=O)C1=CC(O)=C(O)C(O)=C1)C1=CC(O)=C(O)C(O)=C1
- H2O (WATER; mnx:WATER), H2O, charge 0, SMILES [H]O[H]
- H(+) (MNXM1; mnx:PROTON), H, charge 1, SMILES [H+]
- tellimagrandin II (MNXM727913; chebi:145905), C41H28O26, charge -2, SMILES O=C(O[C@@H]1O[C@@H]2COC(=O)C3=C(C(O)=C(O)C(O)=C3)C3=C(C=C(O)C(O)=C3[O-])C(=O)O[C@H]2[C@H](OC(=O)C2=CC(O)=C(O)C(O)=C2)[C@H]1OC(=O)C1=CC(O)=C(O)C(O)=C1)C1=CC(O)=C([O-])C(O)=C1
- O2 (MNXM735438; chebi:15379), O2, charge 0, SMILES O=O
EC numbers: 1.10.3

The same reaction in each source database:
- MetaCyc RXN-8720: 4 tellimagrandin II + dioxygen => 2 cornusiin E + 2 H2O
- ModelSEED rxn41158: O2 + 4 Eugeniin = 2 H2O + 2 cornusiin E
